# HrcA regulon

Organism: Pelobacter carbinolicus str. DSM 2380
Source: RegPrecise 3
Regulator type: Transcription factor
Regulation mode: repressor
Size: 7 genes in 3 operons
Method: comparative genomics reconstruction; positions are relative to the first gene's start codon

Regulated operons:
Operon hrcA-grpE-dnaK-dnaJ
  Site: TTAGCACTCAATAAGCTAGAGTGCTAA at -42 (score 7.4)
  hrcA (Pcar_0109): Heat shock response transcriptional regulator HrcA, HrcA family
  grpE (Pcar_0108): Heat shock protein GrpE
  dnaK (Pcar_0107): Chaperone protein DnaK
  dnaJ (Pcar_0106): Chaperone protein DnaJ
Operon groS-groL
  Site: TTAGCACTCATGTAAACCGAGTGCTAA at -159 (score 7.2)
  groS (Pcar_2771): Heat shock protein 60 family co-chaperone GroES
  groL (Pcar_2770): Heat shock protein 60 family chaperone GroEL
Operon rpoH
  Site: TTAGCACTCGCCATCAACGAGTGCTAA at -59 (score 7.1)
  rpoH (Pcar_2382): Heat shock response RNA polymerase sigma factor RpoH (Sigma 32)

Biological process: Heat shock response
Effector: Heat shock
Regulator family: HrcA
Regulator locus tag: Pcar_0109
Regulog: HrcA - Desulfuromonadales
